MNXR200591: selenocysteine lyase

Reaction: L-alanine + a [selenium-carrier protein]-S-selenopersulfide = a [selenium-carrier protein]-L-cysteine + L-selenocysteine
Mass and charge balanced.
Compounds:
- L-alanine (MNXM1105732; chebi:57972), C3H7NO2, charge 0, SMILES C[C@H]([NH3+])C(=O)[O-]
- a [selenium-carrier protein]-S-selenopersulfide (MNXM1563101; metacycM:Selenium-Carrier-Protein-S-selanyl-L-Cysteine), C3H5NOSSe*2, charge 0, SMILES [*]N[C@@H](CS[SeH])C([*])=O
- a [selenium-carrier protein]-L-cysteine (MNXM1563100; metacycM:Selenium-Carrier-Protein-L-Cysteine), C3H5NOS*2, charge 0, SMILES [*]N[C@@H](CS)C([*])=O
- L-selenocysteine (MNXM732923; chebi:57843), C3H7NO2Se, charge 0, SMILES [NH3+][C@@H](C[SeH])C(=O)[O-]
EC numbers: 4.4.1.16 (selenocysteine lyase)

The same reaction in each source database:
- MetaCyc RXN0-7442: L-selenocysteine + a [selenium-carrier protein]-L-cysteine => L-alanine + a [selenium-carrier protein]-S-selenopersulfide
